Recon 2: Glycolysis/gluconeogenesis
Organism: Homo sapiens
40 reactions and 79 genes.

1. alcohol dehydrogenase, forward rxn (ethanol -> acetaldehyde), EC 1.1.1.1
   Nicotinamide adenine dinucleotide + ethanol => proton + Nicotinamide adenine dinucleotide - reduced + acetaldehyde  (cytosol)
   Genes: (ADH1B and ADH1C) or (ADHFE1) or (ADH1B and ADH1A) or (ADH4) or (ADH6) or (PTGR3) or (ADH1C) or (ADH1A) or (ADH5) or (ADH1B) or (ADH1C) or (PTGR3) or (ADH7) or (ADH1C and ADH1A)
   Evidence: PMID 11762128, 12592711

2. aldehyde dehydrogenase (acetaldehyde, NAD), EC 1.2.1.3
   Water + Nicotinamide adenine dinucleotide + acetaldehyde => 2 proton + Nicotinamide adenine dinucleotide - reduced + acetate  (cytosol)
   Genes: (ALDH3A1) or (ALDH7A1) or (ALDH1A2) or (ALDH3A2) or (ALDH3B2) or (ALDH1A2) or (ALDH3B1) or (ALDH1A1) or (ALDH1A2) or (ALDH9A1) or (ALDH1A3) or (ALDH1B1)
   Evidence: PMID 12616643
   Note: Only acetaldehyde considered for now. See also 1.2.1.4. Wide specificity, including oxidation of D-glucuronolactone to D-glucarate. Formerly EC 1.1.1.70; r0176

3. acetyl-CoA synthetase, EC 6.2.1.1
   ATP + Coenzyme A + acetate => AMP + Diphosphate + Acetyl-CoA  (cytosol)
   Genes: (AACS) or (ACSS2) or (ACSS2)
   Evidence: PMID 10843999, 12623130

4. aldehyde dehydrogenase (acetaldehyde, NADP), EC 1.2.1.4
   Water + Nicotinamide adenine dinucleotide phosphate + acetaldehyde => 2 proton + Nicotinamide adenine dinucleotide phosphate - reduced + acetate  (cytosol)
   Genes: (ALDH9A1) or (ALDH3B1) or (ALDH3A1) or (ALDH1A2) or (ALDH1A2) or (ALDH3B2) or (ALDH1A2) or (ALDH3A2) or (ALDH1B1)
   Evidence: PMID 12616643
   Note: See also ALDH1 (1.2.1.3); r0177

5. alcohol dehydrogenase (ethanol, NADP), forward reaction, EC 1.1.1.2
   Nicotinamide adenine dinucleotide phosphate + ethanol => proton + Nicotinamide adenine dinucleotide phosphate - reduced + acetaldehyde  (cytosol)
   Genes: (AKR1A1) or (AKR1A1)
   Evidence: PMID 11003211, 14576493, 19382904, 19382905

6. aldehyde dehydrogenase (acetylaldehyde, NAD), mitochondrial, EC 1.2.1.3
   Water + Nicotinamide adenine dinucleotide + acetaldehyde => 2 proton + Nicotinamide adenine dinucleotide - reduced + acetate  (mitochondrion)
   Genes: (ALDH1B1) or (ALDH2)
   Evidence: PMID 18983992, 18983993, 19382904, 19382905

7. acetyl-CoA synthetase, EC 6.2.1.1
   Coenzyme A + ATP + acetate => Acetyl-CoA + AMP + Diphosphate  (mitochondrion)
   Genes: ACSS1
   Evidence: PMID 11150295, 4326157

8. catalase A, peroxisomal (ethanol), EC 1.11.1.6
   Hydrogen peroxide + ethanol => acetaldehyde + 2 Water  (peroxisome)
   Genes: CAT
   Evidence: PMID 19382904, 19382905, 8769411

9. enolase, EC 4.2.1.11
   D-Glycerate 2-phosphate <=> Water + Phosphoenolpyruvate  (cytosol)
   Genes: (ENO1) or (ENO3) or (ENO3) or (ENO2)
   Evidence: PMID 5939, 6626557

10. pyruvate kinase, EC 2.7.1.40
   ADP + proton + Phosphoenolpyruvate => ATP + pyruvate  (cytosol)
   Genes: (PKM) or (PKLR) or (PKM) or (PKLR) or (PKM)

11. L-lactate dehydrogenase, EC 1.1.1.27
   Nicotinamide adenine dinucleotide + (S)-lactate <=> proton + pyruvate + Nicotinamide adenine dinucleotide - reduced  (cytosol)
   Genes: (LDHB and LDHA) or (LDHAL6A) or (LDHC) or (LDHA) or (LDHC) or (UEVLD) or (LDHB) or (LDHAL6B)
   Evidence: PMID 11377399, 15240094, 2440048
   Note: Also see LDL_D

12. GTP:pyruvate O2-phosphotransferase Purine metabolism EC:2.7.1.40
   proton + Phosphoenolpyruvate + GDP => pyruvate + GTP  (cytosol)
   Genes: PKLR
   Evidence: PMID 1009117, 7154942

13. CTP:pyruvate O2-phosphotransferase EC:2.7.1.40
   proton + Phosphoenolpyruvate + CDP => pyruvate + CTP  (cytosol)
   Genes: PKLR
   Evidence: PMID 1009117, 7154942

14. UTP:pyruvate O2-phosphotransferase EC:2.7.1.40
   proton + UDP + Phosphoenolpyruvate => pyruvate + UTP  (cytosol)
   Genes: PKLR
   Evidence: PMID 1009117, 7154942

15. dATP:pyruvate O2-phosphotransferase Purine metabolism EC:2.7.1.40
   proton + Phosphoenolpyruvate + dADP => pyruvate + dATP  (cytosol)
   Genes: PKLR
   Evidence: PMID 1009117, 7154942

16. Glycolysis / Glyconeogenesis EC:2.7.1.1
   dATP + D-glucose => proton + dADP + D-Glucose 6-phosphate  (cytosol)
   Genes: GCK or HK1 or HK2 or HK3
   Evidence: PMID 16906315, 7061426, 7150652, 8717435

17. glucose-6-phosphate isomerase, EC 5.3.1.9
   D-Glucose 6-phosphate <=> D-Fructose 6-phosphate  (cytosol)
   Genes: GPI
   Evidence: PMID 19064002, 2241164, 8530082

18. phosphofructokinase, EC 2.7.1.11
   ATP + D-Fructose 6-phosphate => ADP + proton + D-Fructose 1,6-bisphosphate  (cytosol)
   Genes: (PFKP) or (PFKL) or (PFKP and PFKL) or (PFKP and PFKM) or (PFKM) or (PFKP and PFKL) or (PFKL) or (PFKL and PFKM) or (PFKM and PFKL)

19. fructose-bisphosphate aldolase, EC 4.1.2.13
   D-Fructose 1,6-bisphosphate <=> Dihydroxyacetone phosphate + Glyceraldehyde 3-phosphate  (cytosol)
   Genes: (ALDOA) or (ALDOA) or (ALDOA) or (ALDOC) or (ALDOB)
   Evidence: PMID 12626877, 6765112
   Note: 6765112 - fluorescence of presence in human brain

20. triose-phosphate isomerase, EC 5.3.1.1
   Dihydroxyacetone phosphate <=> Glyceraldehyde 3-phosphate  (cytosol)
   Genes: (TPI1) or (TPI1P2)
   Evidence: PMID 18456264, 18840520, 2579079, 999837
   Note: SMP. 18840520 - expression data; 18456264 - protein purification; 2579079 - genetic, homology; 999837 - biochemical

21. glyceraldehyde-3-phosphate dehydrogenase, EC 1.2.1.12
   hydrogenphosphate + Nicotinamide adenine dinucleotide + Glyceraldehyde 3-phosphate <=> proton + Nicotinamide adenine dinucleotide - reduced + 3-Phospho-D-glyceroyl phosphate  (cytosol)
   Genes: (GAPDH) or (GAPDHS)
   Evidence: PMID 10714828
   Note: SMP. Same reaction as GAPDH, but localied to spermatids.  NOTE:  I think "glyceroyl" in this and many other reactions should be "glycerol".  There are "glyceroyl" compounds, but I don't think that is what is intended here.

22. acylphosphatase, EC 3.6.1.7
   Water + 3-Phospho-D-glyceroyl phosphate => proton + hydrogenphosphate + 3-Phospho-D-glycerate  (cytosol)
   Genes: (RWDD2A) or (ACYP2) or (ACYP1) or (ACYP1)
   Evidence: PMID 3039264, 7796909
   Note: Reaction from KEGG: an acylphosphate + H2O -> a carboxylate + phosphate

23. phosphoglycerate kinase, EC 2.7.2.3
   ATP + 3-Phospho-D-glycerate <=> ADP + 3-Phospho-D-glyceroyl phosphate  (cytosol)
   Genes: (PGK1) or (MIA3) or (PGK2)

24. Diphosphoglyceromutase, EC 5.4.2.1
   3-Phospho-D-glyceroyl phosphate <=> proton + 2,3-bisphosphonato-D-glycerate(5-)  (cytosol)
   Genes: (BPGM) or (PGAM1) or (PGAM2) or (PGAM2) or (BPGM)
   Evidence: PMID 15949708, 17052986

25. Diphosphoglycerate phosphatase, EC 5.4.2.4
   Water + 2,3-bisphosphonato-D-glycerate(5-) => hydrogenphosphate + 3-Phospho-D-glycerate  (cytosol)
   Genes: (BPGM) or (PGAM1) or (PGAM2) or (PGAM2) or (BPGM)
   Evidence: PMID 15949708, 17052986
   Note: added EC num; also EC 5.4.2.4 -- NCD

26. phosphoglycerate mutase, EC 5.4.2.1
   D-Glycerate 2-phosphate <=> 3-Phospho-D-glycerate  (cytosol)
   Genes: (BPGM) or (PGAM1) or (PGAM2) or (PGAM2) or (BPGM)
   Evidence: PMID 254224, 28245076, 28245077

27. fructose-bisphosphatase, EC 3.1.3.11
   Water + D-Fructose 1,6-bisphosphate => hydrogenphosphate + D-Fructose 6-phosphate  (cytosol)
   Genes: (FBP1) or (FBP2)
   Evidence: PMID 9678974

28. phosphoglucomutase, EC 5.4.2.2
   D-Glucose 1-phosphate <=> D-Glucose 6-phosphate  (cytosol)
   Genes: (PGM1) or (PGM2)
   Evidence: PMID 4829444

29. dATP:pyruvate O2-phosphotransferase Purine metabolism EC:2.7.1.40
   proton + Phosphoenolpyruvate + dGDP => pyruvate + dGTP  (cytosol)
   Genes: PKLR
   Evidence: PMID 1009117, 7154942

30. ethanol monooxygenase
   O2 + proton + Nicotinamide adenine dinucleotide phosphate - reduced + ethanol => 2 Water + Nicotinamide adenine dinucleotide phosphate + acetaldehyde  (cytosol)
   Genes: CYP2E1
   Evidence: PMID 10620320, 17084996, 17084997
   Note: NCD. 10620320 - expression, fluorescence; 17084997 - biochemical

31. glycerol-3-phosphate dehydrogenase (FAD), mitochondrial, EC 1.1.99.5
   Flavin adenine dinucleotide oxidized [mitochondrion] + Glycerol 3-phosphate [cytosol] => Flavin adenine dinucleotide reduced [mitochondrion] + Dihydroxyacetone phosphate [cytosol]
   Genes: GPD2
   Evidence: PMID 11385633, 8549872
   Note: replaces old version which contains redundant metabolite (gly3p) NCD split compartmentation NJ

32. hexokinase (D-glucose:ATP), EC 2.7.1.1, 2.7.1.2
   ATP + D-glucose => ADP + proton + D-Glucose 6-phosphate  (cytosol)
   Genes: (HK1) or (HKDC1) or (GCK) or (HK1) or (HK2) or (GCK) or (HK1) or (GCK) or (HK1) or (HK3) or (HK1)

33. pyruvate dehydrogenase, EC 2.3.1.12
   Coenzyme A + Nicotinamide adenine dinucleotide + pyruvate => carbon dioxide + Nicotinamide adenine dinucleotide - reduced + Acetyl-CoA  (mitochondrion)
   Genes: (DLD and PDHX) and (PDHA2 and PDHB) and (DLAT) or (DLD and PDHX) and (PDHA1 and PDHB) and (DLAT)
   Evidence: PMID 12372595, 16436377
   Note: 12372595 - expression; 16436377 - biochemical, tissue-specific

34. Phosphoenolpyruvate carboxykinase (GTP), EC 4.1.1.32
   Oxaloacetate + GTP => carbon dioxide + Phosphoenolpyruvate + GDP  (cytosol)
   Genes: PCK1
   Evidence: PMID 17211624, 17888579, 17888580, 8325643
   Note: 17888579 - kinetic characterization of human cytosolic form; 8325643 - homology to rat; 17211624 - immunohistochemistry for expression

35. Phosphoenolpyruvate carboxykinase (GTP), EC 4.1.1.32
   GTP + Oxaloacetate => carbon dioxide + GDP + Phosphoenolpyruvate  (mitochondrion)
   Genes: (PCK2) or (PCK1)
   Evidence: PMID 8645161

36. (S)-Lactate:NAD+ oxidoreductase Glycolysis / Gluconeogenesis / Pyruvate metabolism EC:1.1.1.27
   Nicotinamide adenine dinucleotide + (S)-lactate <=> proton + Nicotinamide adenine dinucleotide - reduced + pyruvate  (peroxisome)
   Genes: LDHB or LDHA or LDHC
   Evidence: PMID 12042361, 17045662, 7449128, 9927705

37. sn-Glycerol-3-phosphate:NAD+ 2-oxidoreductase Glycerophospholipid metabolism EC:1.1.1.8
   Nicotinamide adenine dinucleotide + Glycerol 3-phosphate <=> proton + Nicotinamide adenine dinucleotide - reduced + Dihydroxyacetone phosphate  (peroxisome)
   Genes: GPD1
   Evidence: PMID 17045662, 7772607

38. Glycolysis / Glyconeogenesis EC:2.7.1.1
   ITP(3-) + D-glucose => proton + IDP(3-) + D-Glucose 6-phosphate  (cytosol)
   Genes: GCK or HK1 or HK2 or HK3
   Evidence: PMID 16906315, 7061426, 7150652, 8717435

39. Carbamoyl phosphate phosphotransferase, endoplasmic reticulum
   proton + Carbamoyl phosphate + D-glucose => carbon dioxide + D-Glucose 6-phosphate + Ammonium  (endoplasmic reticulum)
   Genes: (G6PC1) or (G6PC2) or (G6PC3)
   Evidence: PMID 11946414, 8384451
   Note: See PMID: 11946414 NCD

40. glucose-6-phosphate phosphatase, edoplasmic reticular, EC 3.1.3.9
   Water + D-Glucose 6-phosphate => D-glucose + hydrogenphosphate  (endoplasmic reticulum)
   Genes: (G6PC2) or (G6PC1) or (G6PC3)
   Evidence: PMID 10078553, 11297555, 12370122, 12965222, 13129915, 15044018, 8211187, 8407995, 9497333

Genes: AACS, ACSS2, ACSS1, RWDD2A, ACYP2, ACYP1, ADH1B, ADH1C, ADHFE1, ADH1A, ADH4, ADH6, PTGR3, ADH5, ADH7, AKR1A1, ALDH3A1, ALDH7A1, ALDH1A2, ALDH3A2, ALDH3B2, ALDH3B1, ALDH1A1, ALDH9A1, ALDH1A3, ALDH1B1, ALDH2, CAT, G6PC1, G6PC2, G6PC3, BPGM, PGAM1, PGAM2, ENO1, ENO3, ENO2, CYP2E1, ALDOA, ALDOC, ALDOB, FBP1, FBP2, GPD2, GAPDH, GAPDHS, HK1, HKDC1, GCK, HK2, HK3, LDHB, LDHA, LDHAL6A, LDHC, UEVLD, LDHAL6B, DLD, PDHX, PDHA2, PDHB, DLAT, PDHA1, PCK1, PCK2, PFKP, PFKL, PFKM, GPI, PGK1, MIA3, PGK2, PGM1, PGM2, PKM, PKLR, TPI1, TPI1P2, GPD1